Kinetic measurements of one enzymatic reaction
Homo sapiens: caspase-3 (EC 3.4.22.56), APAF1 (O14727), CASP9 (P55211), CASP3 (P42574), CASP9 (P55211). Source: Mathematical modeling identifies inhibitors of apoptosis as mediators of positive feedback and bistability (PMID 16978046).
  forward direction

Reaction: Apaf-1-Caspase-9 complex + Caspase-3 cleaved <-> Caspase-3 cleaved + Apaf-1-Caspase-9 cleaved complex (SABIO-RK)